Relations of Homo sapiens PASK in Comparative Toxicogenomics Database, through Pathway Commons
Gene-to-gene relations here were derived automatically, often by joining two papers through a shared chemical. They need not mean that one gene acts on the other.

PASK has its expression controlled by NOG [PMID 27188386].
PASK is affected by 2,2',5,5'-tetrachlorobiphenyl [PMID 36804509]; 4,4'-sulfonyldiphenol [PMID 31601247]; FR900359 [PMID 37730182]; N(alpha)-methyl-L-tryptophan [PMID 31054353]; acrylamide [PMID 32763439]; aflatoxin B1 [PMID 22100608, 27153756]; aristolochic acid A [PMID 33212167]; azathioprine [PMID 22623647]; benzo[a]pyrene [PMID 32234424]; bisphenol A [PMID 31601247]; cadmium dichloride [PMID 12160620]; caffeine [PMID 35688186]; carbamazepine [PMID 25979313]; cobalt dichloride [PMID 19376846]; copper(II) sulfate [PMID 19549813]; cyclosporin A [PMID 20106945, 21632981, 25562108]; dioxygen [PMID 26516004]; dorsomorphin [PMID 27188386]; nickel atom [PMID 25583101]; paracetamol [PMID 22230336, 29067470, 33387578]; phenylmercury acetate [PMID 26272509, 27188386]; quercetin [PMID 21632981]; sodium arsenite [PMID 28595984, 29361514, 34032870]; sunitinib [PMID 31533062]; tert-butyl hydroperoxide [PMID 15336504].
PASK is affected by troglitazone [PMID 19140230].